Reaction: O2 (MNXM735438) [side 1] = O2 (MNXM735438) [side 2]
Mass and charge balanced. Transport between compartments.

The same reaction in each source database:
- BiGG: O2 O2 [model boundary] = O2 O2 [extracellular]
- BiGG: O2 O2 [cytosol] = O2 O2 [extracellular]
- BiGG: O2 O2 [cx] = O2 O2 [cytosol]
- BiGG: O2 O2 [endoplasmic reticulum] = O2 O2 [cytosol]
- BiGG: O2 O2 [periplasm] = O2 O2 [extracellular]
- BiGG: O2 O2 [chloroplast] = O2 O2 [cytosol]
- BiGG: O2 O2 [cytosol] = O2 O2 [lysosome]
- BiGG: O2 O2 [mitochondrion] = O2 O2 [cytosol]
- BiGG: O2 O2 [nucleus] = O2 O2 [cytosol]
- BiGG: O2 O2 [peroxisome] = O2 O2 [cytosol]
- BiGG: O2 O2 [cytosol] = O2 O2 [periplasm]
- BiGG: O2 O2 [u] = O2 O2 [chloroplast]
- BiGG: O2 O2 [cytosol] = O2 O2 [u]
- MetaCyc: dioxygen [outside] <=> dioxygen [inside]
- ModelSEED: O2 [outside] = O2 [inside]
- ModelSEED: O2 [inside] = O2 [outside]
- VMH: O2 [cytosol] => O2 [Golgi]
- VMH: O2 [cytosol] => O2 [lysosome]
- VMH: O2 [extracellular] => O2 [cytosol]
- VMH: O2 [cytosol] => O2 [endoplasmic reticulum]
- VMH: O2 [extracellular] => O2 [periplasm]
- VMH: O2 [cytosol] => O2 [mitochondrion]
- VMH: O2 [cytosol] => O2 [nucleus]
- VMH: O2 [cytosol] => O2 [peroxisome]
- VMH: O2 [periplasm] => O2 [cytosol]

Names: O2 exchange; O2 transport diffusion; Oxygen transport into the carboxyzome via diffusion; O2 transport endoplasmic reticulum; Oxygen transport via diffusion (extracellular to periplasm); O2 transport (diffusion), chloroplast; Oxygen transport via diffusion (thylakoid); O2 transport (diffusion), nucleus; O2 transport glycosome; O2 transport via diffusion (periplasm); O2 transport (diffusion), Thylakoid Lumen; O2 transport (diffusion), lumen; passive diffusion of oxygen; TRANS-RXNAVI-26568.ce; EX_o2_e; O2 transport; O2 transport (diffusion); O2 transport in via diffusion; O2 transport via diffusion; Passive diffusion of oxygen; R_O2u_d; TRANS-RXN0-474.cp; Transport of O2; Transport of oxygen; o2 transport (diffusion); o2 transport via diffusion; o2transport-diffusion; oxygen transport via diffusion; transport of o2 (passive); oxygen transport via diffusion (extracellular to periplasm); O2tex; O2  transport, endoplasmic reticulum; O2ter; Transport of O2, mitochondrial; U109; R_TCP25; R_TCX12; TR_met1019_c_v; TR_met1019_c_g; R_O2tnr

Source identifiers: BiGG EX_o2_e, BiGG O2t, BiGG O2tcx, BiGG O2ter, BiGG O2tex, BiGG O2thr, BiGG O2tl, BiGG O2tm, BiGG O2tn, BiGG O2tp, BiGG O2tpp, BiGG O2trhu, BiGG O2tu, MetaCyc TRANS-RXN0-474, ModelSEED rxn05468, ModelSEED rxn09031, ModelSEED rxn09032, ModelSEED rxn09641, ModelSEED rxn09734, ModelSEED rxn31180, ModelSEED rxn31196, ModelSEED rxn32715, ModelSEED rxn32722, ModelSEED rxn34182, ModelSEED rxn34543, VMH HMR_4902, VMH HMR_4903, VMH O2t, VMH O2ter, VMH O2tex, VMH O2tm, VMH O2tn, VMH O2tp, VMH O2tpp
MetaNetX MNXR102090
